Pathways to HIV-associated anemia
Elevated Hepcidin Is Part of a Complex Relation That Links Mortality with Iron Homeostasis and Anemia in Men and Women with HIV Infection. Peter A Minchella, et al. J Nutr. 2015 Jun;145(6):1194-1201. PMC4442111, FIGURE 2

Pathways to HIV-associated anemia. A complex combination of interdependent factors including viral replication, microbial translocation, CD4 cell depletion, and chronic immune activation has been proposed as the driving force behind HIV disease progression (). The production of proinflammatory cytokines (including IL-6) appears to both contribute to and be dependent on factors driving disease progression and, in turn, stimulates hepcidin production and triggers the acute phase response. As a result, there is an increase in hepcidin-mediated ferroportin degradation and a characteristic shift in iron from the bloodstream to the macrophage that is characterized by decreased plasma iron, decreased hemoglobin, decreased transferrin, increased sTfR, and increased ferritin, ultimately resulting in HIV-associated anemia. Although ART is known to resolve some (but not all) HIV-associated anemia, its role in the proposed pathway is currently unknown. Alternatively, HIV-associated anemia may be the result of nutritional consequences of HIV and/or other (non–HIV-related) causes of anemia. Arrows indicate connected entities that are part of a pathway whereby solid arrows represent established pathways and dotted arrows remain hypothetical; lines ending without arrows indicate inhibition or blockage. ART, antiretroviral therapy; sTfR, soluble transferrin receptor.

Automatic matches of the figure's words to Homo sapiens gene names (unchecked): AGRP, CD4, HBA1, HBG1, HBQ1, HBG2, HBM, HBA2, HBZ, HBD, HBE1, HBB
